Neuroinflammatory Mechanisms of Mitochondrial Dysfunction and Neurodegeneration in Glaucoma
Neuroinflammatory Mechanisms of Mitochondrial Dysfunction and Neurodegeneration in Glaucoma. Joao N. Duarte. J Ophthalmol. 2021;2021:4581909. PMC8064803, F2

Neuronal mitochondrial damage-associated molecular patterns (mtDAMPs) can act as inducers of chronic inflammation in glaucoma. Mitochondrial-derived components from retinal ganglion cells (RGCs) can trigger inflammatory responses when recognized by complement molecules (classical pathway) and microglial pattern-recognition receptors, such as toll-like receptors (TLRs). TLR signaling induces the transcription of proinflammatory cytokines and chemokines (e.g., pro-IL-1β and TNF-α) through NF-κB. Inflammation triggered by mtDAMPs can further induce mitochondrial dysfunction, thereby amplifying a vicious cycle of inflammation. In addition to TLR signaling, the presentation of DAMPs through Class II MHC (MHC-II) molecules can further promote the induction of inflammation through T-cell activation. Mitochondrial products can also function directly as NLRP3 activators, which allows caspase-1-dependent release of IL-1β. AP-1: activator protein-1; MAPKs: mitogen-activated protein kinases; C3aR: C3a receptor; C5aR: C5a receptor.

Text mining of the figure suggests these Homo sapiens genes: NLRP3, TLR4, MYD88, C1S, C2
Text mining of the figure suggests these Mus musculus genes: Nlrp3, Tlr4, Myd88, ci, cir, C2, C3
